Organism: Homo sapiens
Source: DisGeNet, disease

Members (197):
ABCB1, ABCC1, ABCC2, ADAM8, ADIPOQ, AHR, AIFM1, ALB, ALDOB, AMBP, ANXA2, APOA1, APOE, APOH, ARG1, ARNT, ATG5, ATOH8, ATP6V1D, BAX, BDH1, BTD, C3, CADPS2, CAT, CCDC80, CCL2, CCR2, CDC25B, CDS1, CELA1, CHRM3, CLU, COL14A1, COL3A1, CP, CSF3, CTNNB1, CTSE, CXCL1, CXCL10, CYP1A2, CYP2A6, CYP2B6, CYP2C19, CYP2C9, CYP2E1, CYP3A4, CYP8B1, DGAT2
DHFR, DHRS7, DNAJB9, DNAJC12, DSC2, ECHDC1, EDEM1, EIF2AK1, ENO1, EPHX1, ERLEC1, F2RL3, FADS1, FADS2, FASN, FCMR, FGA, FLT1, FMO3, GADD45A, GC, GCLC, GGH, GOT1, GPT, GSN, GSR, GSTM1, GSTM2, GSTM3, GSTM4, GSTP1, GSTT1, HACL1, HADHA, HAO2, HAVCR1, HLA-A, HLA-B, HLA-DQB1, HLA-DRB1, HMGB1, HMOX1, HPD, HPX, HRH2, IFNA2, IFNG, IGF1, IL11
IL17A, IL18, IL1A, IL1B, IL1R2, IL22, IL4, IL6, ITPR1, KNG1, KRT18, LBP, LCN2, LGALS3, LRAT, LTF, MAP1LC3B, MAP3K5, MDH1, MED1, MIR17HG, MIR22HG, MMP2, MST1R, MTHFR, NAT2, NFE2L2, NFXL1, NOX4, NR1H3, NR1H4, NR1I2, NR1I3, NREP, PAN2, PCOLCE, PCYT1A, PDK4, PEX11A, PLAT, PLG, PNP, POLG, PON1, PPARA, PPTC7, PRKDC, PTF1A, PTGS2, PZP
RBP1, RDH13, REEP5, RGN, RIPK3, S100A11, SELENBP1, SERPINA6, SERPING1, SESN2, SGF29, SLC10A7, SLC13A4, SLC22A8, SLC25A29, SLPI, SNX18, SOD1, SOD2, SOD3, SORD, SORL1, SPIN2A, SPP1, SRP72, SULT1C3, SULT1E1, SULT2B1, TAGLN2, TALDO1, TBXA2R, TCTN1, TF, TGFBR1, TMED7, TMEM117, TMEM164, TMEM38B, TNF, TTR, UBA5, UGT1A9, UNC93B1, VIM, VWF, WASL, ZDHHC23

Category: Hepatitis, Drug-Induced